EC 5.4.3.10: phenylalanine aminomutase (L-beta-phenylalanine forming)

Reaction catalysed:
- L-phenylalanine = (3R)-beta-phenylalanine
Comments:
- cf. EC 5.4.3.11.
Class: Isomerases (EC 5.-.-.-) > Intramolecular transferases (EC 5.4.-.-) > Transferring amino groups (EC 5.4.3.-)
Rhea reactions: L-phenylalanine = (3R)-beta-phenylalanine (RHEA:34395)
Pathways recorded on its proteins:
- Alkaloid biosynthesis; taxol biosynthesis (2)
- Phenylpropanoid metabolism; trans-cinnamate biosynthesis; trans-cinnamate from L-phenylalanine (2)
- Mycotoxin biosynthesis (1)

Swiss-Prot proteins (3 in 3 organisms):
- Talaromyces islandicus (Penicillium islandicum): cctP1 (P9WEN6)
- Taxus canadensis (Canadian yew): pam (Q6GZ04)
- Taxus chinensis (Chinese yew) (Taxus wallichiana var. chinensis): PAM (Q68G84)
